Organism: Homo sapiens
Source: CORUM
Cell line: in vitro
Purification: affinity technology
Reference: PMID 10523667

Subunits (3):
- CSE1L (chromosome segregation 1 like): Exportin-2
- KPNA6 (karyopherin subunit alpha 6): Importin subunit alpha-7
- RAN (RAN, member RAS oncogene family): GTP-binding nuclear protein Ran

Complex: CSE1L-KPNA6-RAN complex
The the return of importin alpha proteins from the nucleus into the cytoplasm is mediated by the nuclear export factor CSE1L (CAS), which binds to importin alpha proteins preferentially in the presence of RanGTP.
Synonyms: CAS-Importin alpha7-RanGTP complex
Functions: nucleus; cytoplasm; protein export from nucleus
